S15 regulon
Corynebacterium diphtheriae NCTC 13129, RegPrecise 3

Biological process: Ribosome biogenesis
Regulator family: RF00114
Regulog: S15 - Corynebacteriaceae
Regulator type: RNA regulatory element
Size: 1 genes in 1 operons
Method: comparative genomics reconstruction; positions are relative to the first gene's start codon

Regulated operons:
Operon rpsO
  Element: ATTTTGTAGCTAGAG... at -60 (score 26.6)
  rpsO (DIP1468): 30S ribosomal protein S15
